Pathway figure: Toll-like receptor (TLR) signaling pathway with a focus on TLR4
Paper: Electroacupuncture Reduces Fibromyalgia Pain via Neuronal/Microglial Inactivation and Toll-like Receptor 4 in the Mouse Brain: Precise Interpretation of Chemogenetics. Sheng-Ta Tsai, et al. Biomedicines. 2024 Feb;12(2). PMC10886830, F7
Candidate Homo sapiens genes, from OCR of the figure and alias matching: TLR4, TNF, MYD88, TRAF6

Caption: Toll-like receptor (TLR) signaling pathway with a focus on TLR4. Abbreviations: ERK = Extracellular signal-regulated kinase; IFN = Interferon; JNK = c-Jun N-terminal kinase; MyD88 = Myeloid differentiation primary-response protein 88; TLR, Toll-like receptors; TRAF = Tumor necrosis factor receptor-associated factor
